Pathway figure: Synthesis, function, and regulation of sterol and nonsterol isoprenoids
Paper: Synthesis, function, and regulation of sterol and nonsterol isoprenoids. Rebecca Faulkner, et al. Front Mol Biosci. 2022;9:1006822. PMC9579336, F3
Text mining of the figure suggests these Homo sapiens genes: HMGCR, UBIAD1, PDP1

Caption: Model for the regulatory mechanisms of HMGCR and UBIAD1 by the mevalonate pathway. Accumulation of intracellular sterols (DHL, lanosterol, and certain oxysterols all represented as red circles) in the ER membrane (A) trigger Insig binding to the membrane domain of HMGCR. Insig-associated E3 ligases ubiquitinate HMGCR on cytosolic lysine residues (K89, K248) marking the protein for degradation by 26S proteosomes and subsequently diminishing mevalonate production and flux through the pathway. (B) Following Insig-mediated ubiquitination of HMGCR, a subset of HMGCR molecules is bound by UBIAD1 thereby inhibiting its ERAD. This allows the cell to continue to synthesize a low level of mevalonate for nonsterol isoprenoids necessary for cellular processes illustrated in . GGPP is the last nonsterol isoprenoid produced and serves as a feedback molecule. (C) As GGPP levels increase to sufficient levels it binds UBIAD1 that is complexed with HMGCR, triggering UBIAD1 dissociation from HMGCR, and UBIAD1 is transported from the ER to the Golgi in COPII vesicles. HMGCR released from UBIAD1 is subjected to ERAD. Abbreviations: HMGCR, 3-hydroxy-3-methylglutaryl (HMG) Coenzyme A reductase; UBIAD1, UbiA prenyltransferase domain-containing protein-1; DHL, 24,25-dihydrolanosterol; ER, endoplasmic reticulum; GGPP, geranylgeranyl pyrophosphate; PDP1, type I polyisoprenoid diphosphate phosphatase 1 or phosphatidic acid phosphatase type 2 domain containing 2.
